# Ganglioside GM1alpha(d20:0)

SwissLipids class SLM:000758520.
Synonyms: beta-D-galactosyl-(1->3)-[N-acetyl-alpha-neuraminosyl-(2->6)]-N-acetyl-beta-D-galactosaminyl-(1->4)-beta-D-galactosyl-(1->4)-beta-D-glucosyl-(1<->1')-ceramide(d20:0)(1-)
Parent class: beta-D-galactosyl-(1->3)-[N-acetyl-alpha-neuraminosyl-(2->6)]-N-acetyl-beta-D-galactosaminyl-(1->4)-beta-D-galactosyl-(1->4)-beta-D-glucosyl-(11')-ceramide(1-)
Formula: C58H101N3O31R
SMILES: O[C@H]1[C@H]([C@H](O[C@H]([C@@H]1O)O[C@@H]2[C@H](O[C@@H](OC[C@@H]([C@@H](CCCCCCCCCCCCCCCCC)O)NC(*)=O)[C@@H]([C@H]2O)O)CO)CO)O[C@H]3[C@@H]([C@H]([C@@H](O)[C@H](O3)CO[C@]4(O[C@]([C@@H]([C@H](C4)O)NC(C)=O)([C@@H]([C@H](O)CO)O)[H])C([O-])=O)O[C@H]5[C@@H]([C@@H](O)[C@H]([C@H](O5)CO)O)O)NC(C)=O
ChEBI: CHEBI:142055
Lipid structures in the class: 85